Reaction: phenylpropanonitrile (MNXM101882) + H2O (WATER) = 3-Phenylpropanamide (MNXM819769)
Mass and charge balanced.

The same reaction in each source database:
- SABIO-RK: H2O + 3-Phenylpropionitrile = 3-Phenylpropanamide

Names: 3-cyanoalanine hydratase
EC numbers: 4.2.1.65 (3-cyanoalanine hydratase)
Source identifiers: SABIO-RK 15061
MetaNetX MNXR172845
